ZFAND2B (Homo sapiens): relations recorded in Comparative Toxicogenomics Database
This database curates links between chemicals and genes. Its gene-to-gene pairs are inferred by rule, often only because both genes are linked to the same chemical, so the cited papers may not show a direct effect.

ZFAND2B has its expression controlled by PPARA [PMID 19710929].
ZFAND2B is affected by (+)-catechin [PMID 24763279]; 5-aza-2'-deoxycytidine [PMID 23300844]; N(alpha)-methyl-L-tryptophan [PMID 31054353]; acrolein [PMID 32699268, 32845096]; aflatoxin B1 [PMID 30157460]; all-trans-retinoic acid [PMID 33167477]; alpha-pinene [PMID 32699268]; aristolochic acid A [PMID 33212167]; benzene [PMID 19162166]; benzo[a]pyrene [PMID 26238291]; bisphenol A [PMID 33376534]; caffeine [PMID 35688186]; cisplatin [PMID 23300844, 27392435, 27594783]; copper(II) sulfate [PMID 19549813]; hydralazine [PMID 17183730]; ozone [PMID 32699268, 32845096]; pirinixic acid [PMID 19710929]; rotenone [PMID 29955902]; sunitinib [PMID 31533062]; temozolomide [PMID 31758290]; valproic acid [PMID 17183730, 25979313, 29154799]; volatile organic compound [PMID 32699268].